# hsa-miR-497–3p

Organism: Homo sapiens
Source: miRTarBase
Content: experimentally tested microRNA to target interactions; genes are those of the organism named

Repressed targets with strong evidence (1):
- HDAC8 (histone deacetylase 8): Luciferase reporter assay, Western blotting, qRT-PCR, Immunofluorescence (site GUGGUUUU); PMID 38577018
